Nr1h5, nuclear receptor subfamily 1, group H, member 5 (Mus musculus)

Lipid-related gene in the LIPID MAPS Proteome Database (LMP000292). Gene ID 381463. UniProt E9Q5A6.

Synonyms: Fxrb
Map Location: 3 F2.2 3
Similarity: Belongs to the nuclear hormone receptor family. {ECO:0000256 RuleBase:RU000377}.
Similarity: Contains nuclear receptor DNA-binding domain. {ECO:0000256 SAAS:SAAS00067380}.
GO function: sequence-specific DNA binding (IEA); sequence-specific DNA binding transcription factor activity (IEA); steroid hormone receptor activity (IEA); zinc ion binding (IEA)
GO process: transcription, DNA-templated (IEA)
GO component: nucleus (IEA)
Domains: Liver X receptor; Nuclear hormone receptor, ligand-binding; Nuclear hormone receptor, ligand-binding, core; Steroid hormone receptor; Zinc finger, NHR/GATA-type; Zinc finger, nuclear hormone receptor-type